Thiamine diphosphate biosynthesis in Acetivibrio thermocellus (strain ATCC 27405 / DSM 1237 / JCM 9322 / NBRC 103400 / NCIMB 10682 / NRRL B-4536 / VPI 7372) (Clostridium thermocellum)

Class: Cofactor biosynthesis

Member: Thiazole synthase, gene thiG (Cthe_0598), UniProt A3DD04, EC 2.8.1.10
  [ThiS sulfur-carrier protein]-C-terminal-Gly-aminoethanethioate + 2-iminoacetate + 1-deoxy-D-xylulose 5-phosphate = [ThiS sulfur-carrier protein]-C-terminal Gly-Gly + 2-[(2R,5Z)-2-carboxy-4-methylthiazol-5(2H)-ylidene]ethyl phosphate + 2 H2O + H(+) [RHEA:26297]
  Location: Cytoplasm
  Evidence for the pathway: by sequence model
Member: Probable tRNA sulfurtransferase, gene thiI (Cthe_1063), UniProt A3DEB6, EC 2.8.1.4
  [ThiI sulfur-carrier protein]-S-sulfanyl-L-cysteine + a uridine in tRNA + 2 reduced [2Fe-2S]-[ferredoxin] + ATP + H(+) = [ThiI sulfur-carrier protein]-L-cysteine + a 4-thiouridine in tRNA + 2 oxidized [2Fe-2S]-[ferredoxin] + AMP + diphosphate [RHEA:24176]
  [ThiS sulfur-carrier protein]-C-terminal Gly-Gly-AMP + S-sulfanyl-L-cysteinyl-[cysteine desulfurase] + AH2 = [ThiS sulfur-carrier protein]-C-terminal-Gly-aminoethanethioate + L-cysteinyl-[cysteine desulfurase] + A + AMP + 2 H(+) [RHEA:43340]
  Location: Cytoplasm
  Evidence for the pathway: by sequence model
